# DOK1
Organism: Homo sapiens
Identifier: Q99704
Protein name: Docking protein 1

Regulation collected from pathway and interaction resources:
- INSR (Insulin receptor) activates DOK1 [BEL-Large-Corpus, HPRD, HPRD-phos, Li2012, PhosphoPoint, PhosphoSite, SIGNOR, Wang, dbPTM, iPTMnet, phosphoELM; PMID 11551902, 16497976, 19901323, 10688886, 12087092, 15592455, 16094384, 16153436, 19481264, 15212693, 19690332, 9008160]
- ABL1 (Tyrosine-protein kinase ABL1) activates DOK1 [CA1, Cui2007, HINT, HPRD, NetPath, PhosphoPoint, REACH, RLIMS-P, Sparser, Wang, iPTMnet, phosphoELM; PMID 12777393, 9008161, 10567556, 10688886, 11071635, 9822717, 15148308, 15592455, 18768933, 25043303]
- RET (Proto-oncogene tyrosine-protein kinase receptor Ret) activates DOK1 [HPRD, HPRD-phos, Lit-BM-17, PhosphoPoint, PhosphoSite, SIGNOR, SignaLink3, Sparser, Wang, iPTMnet, phosphoELM; PMID 11551902, 16497976, 19901323, 12087092, 16153436, 10688886, 15592455, 16094384, 23331499]
- FYN (Tyrosine-protein kinase Fyn) activates DOK1 [CancerCellMap, HPRD, NCI-PID, PhosphoPoint, SPIKE, Wang; PMID 11825908, 15345598, 11489946, 11841937, 16537894]
- LYN (Tyrosine-protein kinase Lyn) activates DOK1 [CancerCellMap, HINT, HPRD, NCI-PID, NetPath, PhosphoPoint, SPIKE, Wang; PMID 11071635, 11825908, 11489946, 11841937, 16537894]
- TEC (Tyrosine-protein kinase Tec) activates DOK1 [Cui2007, HINT, HPRD, NetPath, PhosphoPoint, SPIKE, Wang; PMID 11071635, 11825908, 10823839, 9020138, 9651683]
- FGR (Tyrosine-protein kinase Fgr) acts on DOK1 [CancerCellMap, Cui2007, HPRD, NCI-PID, NetPath, PhosphoPoint, SPIKE, Wang; PMID 11071635, 11489946, 11841937, 16537894]
- HCK (Tyrosine-protein kinase HCK) acts on DOK1 [CancerCellMap, Cui2007, HPRD, NCI-PID, NetPath, PhosphoPoint, SPIKE, Wang; PMID 11071635, 11489946, 11841937, 16537894]
- LCK (Tyrosine-protein kinase Lck) activates DOK1 [HPRD, HPRD-phos, NCI-PID, PhosphoPoint, PhosphoSite, SIGNOR, iPTMnet; PMID 10799545, 11489946, 11841937, 16537894]
- SRC (Proto-oncogene tyrosine-protein kinase Src) acts on DOK1 [CancerCellMap, Cui2007, HPRD, NCI-PID, NetPath, PhosphoPoint, PhosphoSite, SPIKE, Wang; PMID 11071635, 11489946, 11841937, 16537894]
- YES1 (Tyrosine-protein kinase Yes) acts on DOK1 [CancerCellMap, Cui2007, HPRD, NCI-PID, NetPath, PhosphoPoint, Wang; PMID 11071635, 11489946, 11841937, 16537894]
- KIT (Mast/stem cell growth factor receptor Kit) activates DOK1 [CancerCellMap, Cui2007, HPRD, NetPath, PhosphoPoint, SPIKE, Wang; PMID 11825908, 11071635]
- PTPRH (Receptor-type tyrosine-protein phosphatase H) acts on DOK1 [DEPOD, HPRD; PMID 12101188, 11278335]
- CSK (Tyrosine-protein kinase CSK) acts on DOK1 [HPRD, NetPath, PhosphoPoint, SPIKE, Wang; PMID 9221755]
- EFNB2 (Ephrin-B2) activates DOK1 [CA1, Cui2007, Wang; PMID 9233798]
- ERBB2 (Receptor tyrosine-protein kinase erbB-2) acts on DOK1 [DOMINO, PhosphoPoint, SPIKE; PMID 16273093]
- FES (Tyrosine-protein kinase Fes/Fps) acts on DOK1 [CancerCellMap, Cui2007, HPRD, NetPath, PhosphoPoint, Wang; PMID 11071635]
- IKBKB (Inhibitor of nuclear factor kappa-B kinase subunit beta) activates DOK1 [HPRD, InnateDB, PhosphoSite, RLIMS-P, SIGNOR, SPIKE, Wang, iPTMnet, phosphoELM; PMID 15574499]
- MAP4K4 (Mitogen-activated protein kinase kinase kinase kinase 4) acts on DOK1 [HPRD, PhosphoPoint; PMID 10669731]
- PTK6 (Protein-tyrosine kinase 6) inhibits DOK1 [REACH, RLIMS-P, SIGNOR, iPTMnet; PMID 24523872]
- PTPN1 (Tyrosine-protein phosphatase non-receptor type 1) inhibits DOK1 [DEPOD, NCI-PID, Wang; PMID 14766979]
- SHC1 (SHC-transforming protein 1) activates DOK1 [CancerCellMap, Cui2007, HPRD, NetPath, SPIKE, Wang; PMID 11071635]
- Signalling regulators without a cited paper, each activates DOK1: BAG4, PTCH2 [Cui2007, Wang]; BCR, CD79A, CD79B, DUSP1, FCGR2B, GRB2, INS, KITLG, PDGFB, PDGFD, PDGFRB, PTK2B, SHC2, SHC3, SOS1, TBK1, TYK2 [Wang]; MAP4K5, RPS6KB1 [PhosphoNetworks, Wang]
- Signalling regulators without a cited paper, each acts on DOK1: TEK [Li2012, Wang]
- AR (Androgen receptor) regulates transcription of DOK1 [HTRIdb; PMID 20610535]
- E2F1 (Transcription factor E2F1) induces transcription of DOK1 [ExTRI, NTNU.Curated, TRRUST, DoRothEA confidence D; PMID 23028047]
- Phosphorylation at Tyr174 by LCK [HPRD, KEA; PMID 10799545]
- Phosphorylation at Tyr362 by INSR [HPRD, KEA, Li2012, PhosphoSite, SIGNOR, dbPTM, phosphoELM; PMID 11551902, 16497976, 10688886, 12087092, 15592455, 16094384, 19690332, 9008160]; PTK6 [REACH, RLIMS-P, SIGNOR; PMID 24523872]; SRC [PhosphoSite]
- Phosphorylation at Tyr398 by INSR [BEL-Large-Corpus, HPRD, KEA, Li2012, PhosphoSite, SIGNOR, dbPTM, phosphoELM; PMID 11551902, 16497976, 19901323, 10688886, 12087092, 15592455, 16094384, 16153436, 15212693, 9008160]; RET [HPRD, KEA, PhosphoSite, Sparser, phosphoELM; PMID 11551902, 16497976, 19901323, 10688886, 12087092, 15592455, 16094384, 16153436]
- Phosphorylation at Ser439 by IKBKB [PhosphoSite, RLIMS-P, SIGNOR, phosphoELM; PMID 15574499]
- Phosphorylation at Ser443 by IKBKB [PhosphoSite, SIGNOR; PMID 15574499]
- Phosphorylation at Ser446 by IKBKB [PhosphoSite, SIGNOR, phosphoELM; PMID 15574499]
- Phosphorylation at Ser450 by IKBKB [HPRD, PhosphoSite, SIGNOR, phosphoELM; PMID 15574499]
- Binding partners, no direction known: CRKL [CancerCellMap, HINT, HPRD, Lit-BM-17, NetPath, SPIKE, Wang; PMID 11071635, 9822717, 11553620, 25814554]; DOK1 [HINT, NetPath; PMID 18156175, 10640270, 11071635, 11825908]; EGFR [ELM, HINT, LMPID, Lit-BM-17; PMID 15476828, 24658140, 25402006]; ELK3 [Cui2007, Wang]; INPP5D [CancerCellMap, Cui2007, HPRD, NetPath, SPIKE, Wang; PMID 11071635, 10822173]; ITCH [Cui2007, Wang]; NCK2 [HINT, HPRD, SPIKE; PMID 33961781, 9737977, 16713569]; PIK3R1 [CancerCellMap, NetPath, Wang; PMID 11071635]; PIK3R2 [CancerCellMap, Cui2007, NetPath, Wang; PMID 11071635]; PLCG1 [CancerCellMap, HPRD, NetPath, SPIKE, Wang; PMID 11071635]; PTPN6 [Cui2007, HPRD, Wang; PMID 10585470]; PTPRC [NetPath, SPIKE; PMID 19481264]; SRMS [IntAct, SIGNOR; PMID 23822091]; TCF7L2 [Cui2007, Wang]

Intercellular roles and location: intracellular
SIGNOR pathways: Integrin Signaling
NetPath pathways: B cell receptor (BCR); Epidermal growth factor receptor (EGFR); Ghrelin; Interleukin-1 (IL-1); Interleukin-3 (IL-3); Kit Receptor; T Cell Receptor (TCR); Tumor necrosis factor (TNF) alpha
SignaLink pathways: Receptor tyrosine kinase